Organism: Homo sapiens

Complexes listed under this subunit:
[this subunit] x2 [PDB; PDB:8a17, PDB:8a16, PDB:1rpm]

Subunit: PTPRM